CueR regulon
Shewanella pealeana ATCC 700345, RegPrecise 3

Biological process: Copper resistance
Effector: Copper ion, (Cu+)
Regulator family: MerR
Regulator locus tag: Spea_2773
Regulog: CueR - Shewanellaceae
Regulator type: Transcription factor
Regulation mode: activator (repressor)
Size: 2 genes in 2 operons
Method: comparative genomics reconstruction; positions are relative to the first gene's start codon

Regulated operons:
Operon copA
  Site: ACTCTCCCCCTGTAGGAGACA at -63 (score 5.1)
  copA (Spea_2772): Copper-translocating P-type ATPase (EC 3.6.3.4)
Operon cueR
  Site: TGTCTCCTACAGGGGGAGAGT at -57 (score 5.1)
  cueR (Spea_2773): Copper-responsive transcriptional regulator, MerR family
